Organism: Staphylococcus aureus (strain USA300 / TCH1516)

Sub-pathway: L-seryl-tRNA(Sec) from L-serine and tRNA(Sec)
Step 1 of 1: Serine--tRNA ligase, gene serS (USA300HOU_0009), UniProt A8YYT2, EC 6.1.1.11
  tRNA(Ser) + L-serine + ATP = L-seryl-tRNA(Ser) + AMP + diphosphate + H(+) [RHEA:12292]
  tRNA(Sec) + L-serine + ATP = L-seryl-tRNA(Sec) + AMP + diphosphate + H(+) [RHEA:42580]
  Location: Cytoplasm
  Evidence for the pathway: by sequence model

Pathway: selenocysteinyl-tRNA(Sec) biosynthesis (aminoacyl-trna biosynthesis) in Staphylococcus aureus (strain USA300 / TCH1516).
